MNXR114995: NAD(P)H2:N-hydroxy-2-acetamidofluorene N-oxidoreductase

Reaction: NAD(P) + 2-acetamidofluorene + H2O = N-hydroxy-2-acetamidofluorene + NAD(P)H
Not balanced or not checked.
EC numbers: 1.7.1.12 (N-hydroxy-2-acetamidofluorene reductase)

The same reaction in each source database:
- MetaCyc 1.7.1.12-RXN: H2O + NAD(P)+ + 2-acetamidofluorene = NAD(P)H + N-hydroxy-2-acetamidofluorene + H+
- ModelSEED rxn17261 (NAD(P)H2:N-hydroxy-2-acetamidofluorene N-oxidoreductase; 1.7.1.12-RXN.c; 2-acetamidofluorene:NAD(P)+ oxidoreductase; N-hydroxy-2-acetamidofluorene reductase; N-hydroxy-2-acetylaminofluorene reductase): H2O + 2-Acetamidofluorene + NAD-P-OR-NOP = H+ + N-Hydroxy-2-acetamidofluorene + NADH-P-OR-NOP
